Organism: Baumannia cicadellinicola subsp. Homalodisca coagulata

Member: Bifunctional protein GlmU, gene glmU (BCI_0139), UniProt Q1LTV6, EC 2.7.7.23, 2.3.1.157
  alpha-D-glucosamine 1-phosphate + acetyl-CoA = N-acetyl-alpha-D-glucosamine 1-phosphate + CoA + H(+) [RHEA:13725]
  N-acetyl-alpha-D-glucosamine 1-phosphate + UTP + H(+) = UDP-N-acetyl-alpha-D-glucosamine + diphosphate [RHEA:13509]
  Cofactors: Mg(2+)
  Location: Cytoplasm
  Evidence for the pathway: by sequence model

Pathway: LPS lipid A biosynthesis (bacterial outer membrane biogenesis) in Baumannia cicadellinicola subsp. Homalodisca coagulata.
